A drug group

[Class]
  Neuropsychiatric agent
  DG01730  Non-selective monoamine reuptake inhibitor
  DG01728  Tricyclic antidepressant

The drug group described above: Butriptyline
KEGG drug group DG00939

[Members]
  D07601  Butriptyline (INN)
  D03199  Butriptyline hydrochloride (USAN)

[Comment]
  ATC code: N06AA15
